Astrocyte development enabled by sash1a Drer
Organism: Danio rerio
Type: Gene Ontology causal activity model

Activities:
1. activity of sash1a [mutant phenotype: PMID 37741309]
   is causally upstream of or within astrocyte development [mutant phenotype: PMID 37741309]
2. activity of sash1a [mutant phenotype: PMID 37741309]
   is causally upstream of or within swimming behavior [mutant phenotype: PMID 37741309]
Other statements:
- astrocyte development
- molecular_function
- sash1a

Gene products: sash1a